Compound: Oleandomycin
KEGG compound C01946
Also called: Amimycin; Landomycin; Matromycin; Romicil

Properties:
* Formula: C35H61NO12
* Exact mass: 687.4194
* Mol weight: 687.86
* Sequence: 0 Mak  1 Mtk  2 Mtn  3 Mte  4 Mtk  5 Mtk  6 Mtn
* Type: PK
* Organism: Streptomyces antibioticus
* Gene: 0-2 oleA1 [UP:Q9KIV4]; 3-4 oleA2 [UP:Q9KIV3]; 5-6 oleA3 [UP:Q07017]

Reactions:
* ATP + Oleandomycin <=> ADP + Oleandomycin 2'-O-phosphate (R03780, EC 2.7.1.136)
* L-Oleandrosyl-oleandolide + dTDP-D-desosamine <=> Oleandomycin + dTDP (R06457)

Pathways:
* Biosynthesis of 12-, 14- and 16-membered macrolides (map00522)
* Type I polyketide structures (map01052)
* Metabolic pathways (map01100)
* Biosynthesis of secondary metabolites (map01110)
* ABC transporters (map02010)

Modules:
* Oleandomycin biosynthesis, malonyl-CoA + methylmalonyl-CoA => 8,8a-deoxyoleandolide => oleandomycin (M00775)

Classification:
* Compounds with biological roles > Antibiotics > Polyketides and nonribosomal peptides > Macrolides
* Lipids > PK  Polyketides > PK04 Macrolides and lactone polyketides
* Anatomical Therapeutic Chemical (ATC) classification > J ANTIINFECTIVES FOR SYSTEMIC USE > J01 ANTIBACTERIALS FOR SYSTEMIC USE > J01F MACROLIDES, LINCOSAMIDES AND STREPTOGRAMINS > J01FA Macrolides > J01FA05 Oleandomycin
* Drug groups > Antibacterial > DG01551  Macrolide antibiotic > DG01874  14-membered ring macrolide antibiotic > DG00603  Oleandomycin
* Secondary metabolites in pathway maps [br08011.html] > Biosynthetic pathways and modules of secondary metabolites

Comment:
* ATC code: J01FA05
* Drug group: DG00603

Cross-references:
* CAS: 3922-90-5
* PubChem: 5050
* ChEBI: 16869
* LIPIDMAPS: LMPK04000007
* J-GLOBAL: J10.660G
